Reaction: H2O + Phenyl alpha-D-glucoside <-> alpha-D-Glucose + Phenol (SABIO-RK)
MetaNetX Reaction: MNXR130952

Apis mellifera: alpha-glucosidase (EC 3.2.1.20), Q17058. Source: Purification and substrate specificity of honeybee, Apis mellifera L., alpha-glucosidase III (PMID 11515546).
  H2O + Phenyl alpha-D-glucoside => Phenol + alpha-D-Glucose; rate law Michaelis-Menten; pH 5.5, 35 °C; kcat/Km(Phenyl alpha-D-glucoside) 6430 M^-1 s^-1, kcat 148 s^-1, concentration(Phenyl alpha-D-glucoside) 0.005 to 0.04 M, Km(Phenyl alpha-D-glucoside) 0.023 M, Vmax 0.3917 g/(s g, concentration(unknown compound) 0.0012 mg/ml